Kim2021 - Development of a Genome-Scale Metabolic Model and Phenome Analysis of the Probiotic Escherichia coli Strain Nissle 1917 (BioModels BIOMD0000001062): Glycolysis / Gluconeogenesis
Organism: Escherichia coli
10 reactions and 17 genes.
The model assigns no subsystems; reactions are grouped by the KEGG pathway of their KEGG reaction, so a group may be only a fragment of its pathway.

1. Phosphoenolpyruvate carboxykinase, EC 4.1.1.49
   ATP + Oxaloacetate -> Phosphoenolpyruvate + ADP + CO2  (cytosol)
   Genes: pck [ECOLIN_RS19435]

2. Pyruvate kinase, EC 2.7.1.40
   ADP + H+ + Phosphoenolpyruvate -> ATP + Pyruvate  (cytosol)
   Genes: pykA [ECOLIN_RS10330] or pykF [ECOLIN_RS09375]

3. Enolase, EC 4.2.1.11
   D-Glycerate 2-phosphate <-> H2O + Phosphoenolpyruvate  (cytosol)
   Genes: eno [ECOLIN_RS15500]

4. Alcohol dehydrogenase (ethanol), EC 1.1.1.71, 1.1.1.1
   Ethanol + NAD+ <-> Acetaldehyde + H+ + NADH  (cytosol)
   Genes: adhE [ECOLIN_RS07500] or adhP [ECOLIN_RS08520]

5. Aldehyde dehydrogenase (acetaldehyde, NADP), EC 1.2.1.4, 1.2.1.-, 1.2.1.5
   Acetaldehyde + H2O + NADP+ -> Acetate + 2 H+ + NADPH  (cytosol)
   Genes: aldB [ECOLIN_RS26555] or yqhD [ECOLIN_RS17335] or yghA [ECOLIN_RS17295] or ybbO [ECOLIN_RS02915] or ahr [ECOLIN_RS24715]

6. Acetyl-CoA synthetase, EC 6.2.1.1
   Acetate + ATP + CoA -> AMP + Acetyl-CoA + Diphosphate  (cytosol)
   Genes: acs [ECOLIN_RS23550]

7. Phosphoglycerate mutase, EC 5.4.2.1, 5.4.2.11, 5.4.2.12
   D-Glycerate 2-phosphate <-> 3-Phospho-D-glycerate  (cytosol)
   Genes: gpmA [ECOLIN_RS04020] or gpmM [ECOLIN_RS20615]

8. Phosphoglycerate kinase, EC 2.7.2.3
   3-Phospho-D-glycerate + ATP <-> 3-Phospho-D-glyceroyl phosphate + ADP  (cytosol)
   Genes: pgk [ECOLIN_RS16260]

9. Glyceraldehyde-3-phosphate dehydrogenase, EC 1.2.1.12, 1.2.1.59
   Glyceraldehyde 3-phosphate + NAD+ + Phosphate <-> 3-Phospho-D-glyceroyl phosphate + H+ + NADH  (cytosol)
   Genes: gapA [ECOLIN_RS09920]

10. Triose-phosphate isomerase, EC 5.3.1.1
   Dihydroxyacetone phosphate <-> Glyceraldehyde 3-phosphate  (cytosol)
   Genes: tpiA [ECOLIN_RS22575]